Organism: Caulobacterales
Source: RegPrecise 3
Regulator type: Transcription factor
Genomes: Caulobacter crescentus CB15 (2 genes); Caulobacter sp. K31 (2 genes); Phenylobacterium zucineum HLK1 (2 genes); Caulobacter segnis ATCC 21756 (2 genes)
Most common sites: GATCTACGACGTCGCCGCGA, TCGCGGCGACGTCGTAGATC, GCGCCGCCACGTCATAGATC, GATCTATGACGTGGCGGCGC, GCTCCGCCACGTCGTAGATC, GATCTACGACGTGGCGGAGC

Regulated gene orthologs, most conserved first:
- bglR3 (Transcriptional regulator of beta-glucoside utilization, LacI family): 4 of 4 genomes (CC2316, Caul_3555, PHZ_c2927, Cseg_3095)
- bglT (Putative beta-glucoside permease, MFS superfamily): 4 of 4 genomes (CC2315, Caul_3554, PHZ_c2928, Cseg_3094)

Regulog: BglR3 - Caulobacterales
Biological process: Beta-glucosides utilization
Effector: Beta-glucoside; Glucose
Regulator family: LacI
